MIBiG BGC0001304: aflavarin

Organism: Aspergillus flavus NRRL3357 (NCBI taxon 332952)
Biosynthetic class: PKS
Locus: EQ963475.1, positions 1142161-1157254
Annotation: completeness unknown, quality questionable.

Compounds
aflavarin: C24H22O9, 454.1264 Da; SMILES CC1=CC(=C(C2=C1C(=CC(=O)O2)OC)C3=C(C4=C(C=C(C=C4CO)OC)OC3=O)OC)OC; bioactivity: cytotoxic at 5.8 µg/mL, insecticidal; database ids pubchem:44584646

Genes, in cluster order
AFLA_108540 (EED53478.1; 413 aa, - strand): NADH oxidase, putative. predicted role: biosynthetic, additional
AFLA_108550 (EED53479.1; 1751 aa, - strand): polyketide synthase, putative. predicted role: biosynthetic; domain order SAT - PKS_KS(Iterative-KS) - PKS_AT - PT - ACP
AFLA_108560 (EED53480.1; 410 aa, + strand): O-methyltransferase, putative. predicted role: biosynthetic, additional
AFLA_108570 (EED53481.1; 259 aa, - strand): conserved hypothetical protein
AFLA_108580 (EED53482.1; 471 aa, - strand): cytochrome P450, putative. predicted role: biosynthetic, additional; domains p450

References: PMID 26209694, doi:10.1021/np50086a008